UMP biosynthesis via de novo pathway in Dictyostelium discoideum (Social amoeba)

Class: Pyrimidine metabolism

Member: Dihydroorotate dehydrogenase, gene pyr4, UniProt P07670, EC 1.3.-.-
  (S)-dihydroorotate + A => orotate + AH2 [RHEA:18073] PMID:2996629
  Cofactors: FMN
  Evidence for the pathway: curator inference (PMID:2996629)

Sub-pathway: (S)-dihydroorotate from bicarbonate
Step 1 of 3: Multifunctional protein pyr1-3, gene pyr1-3, UniProt P20054, EC 6.3.5.5, 3.5.1.2, 6.3.4.16, 2.1.3.2, 3.5.2.3
  hydrogencarbonate + L-glutamine + 2 ATP + H2O = carbamoyl phosphate + L-glutamate + 2 ADP + phosphate + 2 H(+) [RHEA:18633]
  L-glutamine + H2O = L-glutamate + NH4(+) [RHEA:15889]
  hydrogencarbonate + NH4(+) + 2 ATP = carbamoyl phosphate + 2 ADP + phosphate + 2 H(+) [RHEA:18029]
  carbamoyl phosphate + L-aspartate = N-carbamoyl-L-aspartate + phosphate + H(+) [RHEA:20013]
  (S)-dihydroorotate + H2O = N-carbamoyl-L-aspartate + H(+) [RHEA:24296]
  Cofactors: Mg(2+), Mn(2+), Zn(2+)
  Regulation: Allosterically regulated and controlled by phosphorylation. 5-phosphoribose 1-diphosphate is an activator while UMP is an inhibitor of the CPSase reaction.
  Location: Cytoplasm
  Evidence for the pathway: by similarity
Step 2 of 3: Multifunctional protein pyr1-3, gene pyr1-3, UniProt P20054, EC 6.3.5.5, 3.5.1.2, 6.3.4.16, 2.1.3.2, 3.5.2.3
  hydrogencarbonate + L-glutamine + 2 ATP + H2O = carbamoyl phosphate + L-glutamate + 2 ADP + phosphate + 2 H(+) [RHEA:18633]
  L-glutamine + H2O = L-glutamate + NH4(+) [RHEA:15889]
  hydrogencarbonate + NH4(+) + 2 ATP = carbamoyl phosphate + 2 ADP + phosphate + 2 H(+) [RHEA:18029]
  carbamoyl phosphate + L-aspartate = N-carbamoyl-L-aspartate + phosphate + H(+) [RHEA:20013]
  (S)-dihydroorotate + H2O = N-carbamoyl-L-aspartate + H(+) [RHEA:24296]
  Cofactors: Mg(2+), Mn(2+), Zn(2+)
  Regulation: Allosterically regulated and controlled by phosphorylation. 5-phosphoribose 1-diphosphate is an activator while UMP is an inhibitor of the CPSase reaction.
  Location: Cytoplasm
  Function: Multifunctional protein that encodes the first 3 enzymatic activities of the de novo pyrimidine pathway: carbamoylphosphate synthetase (CPSase; EC 6.3.5.5), aspartate transcarbamylase (ATCase; EC 2.1.3.2) and dihydroorotase (DHOase; EC 3.5.2.3). The CPSase-function is accomplished in 2 steps, by a glutamine-dependent amidotransferase activity (GATase) that binds and cleaves glutamine to produce ammonia, followed by an ammonium-dependent carbamoyl phosphate synthetase, which reacts with the ammonia, hydrogencarbonate and ATP to form carbamoyl phosphate. The endogenously produced carbamoyl phosphate is sequestered and channeled to the ATCase active site. ATCase then catalyzes the formation of carbamoyl-L-aspartate from L-aspartate and carbamoyl phosphate. In the last step, DHOase catalyzes the cyclization of carbamoyl aspartate to dihydroorotate.
  Evidence for the pathway: by similarity
Step 3 of 3: Multifunctional protein pyr1-3, gene pyr1-3, UniProt P20054, EC 6.3.5.5, 3.5.1.2, 6.3.4.16, 2.1.3.2, 3.5.2.3
  hydrogencarbonate + L-glutamine + 2 ATP + H2O = carbamoyl phosphate + L-glutamate + 2 ADP + phosphate + 2 H(+) [RHEA:18633]
  L-glutamine + H2O = L-glutamate + NH4(+) [RHEA:15889]
  hydrogencarbonate + NH4(+) + 2 ATP = carbamoyl phosphate + 2 ADP + phosphate + 2 H(+) [RHEA:18029]
  carbamoyl phosphate + L-aspartate = N-carbamoyl-L-aspartate + phosphate + H(+) [RHEA:20013]
  (S)-dihydroorotate + H2O = N-carbamoyl-L-aspartate + H(+) [RHEA:24296]
  Cofactors: Mg(2+), Mn(2+), Zn(2+)
  Regulation: Allosterically regulated and controlled by phosphorylation. 5-phosphoribose 1-diphosphate is an activator while UMP is an inhibitor of the CPSase reaction.
  Location: Cytoplasm
  Evidence for the pathway: by similarity

Sub-pathway: UMP from orotate
Step 1 of 2: Uridine 5'-monophosphate synthase, gene pyr56, UniProt P09556, EC 2.4.2.10, 4.1.1.23
  orotate + 5-phospho-alpha-D-ribose 1-diphosphate => orotidine 5'-phosphate + diphosphate [RHEA:10380] PMID:2835631
  orotidine 5'-phosphate + H(+) => UMP + CO2 [RHEA:11596] PMID:2835631
  Function: Participates in the last two steps of the pyrimidine biosynthetic pathway leading to UMP synthesis.
  Evidence for the pathway: curator inference (PMID:2835631)
Step 2 of 2: Uridine 5'-monophosphate synthase, gene pyr56, UniProt P09556, EC 2.4.2.10, 4.1.1.23
  orotate + 5-phospho-alpha-D-ribose 1-diphosphate => orotidine 5'-phosphate + diphosphate [RHEA:10380] PMID:2835631
  orotidine 5'-phosphate + H(+) => UMP + CO2 [RHEA:11596] PMID:2835631
  Evidence for the pathway: curator inference (PMID:2835631)
